MNXR150268: reaction in the MetaNetX namespace

Reaction: Crinine = (4aR,10bS)-Normaritidine
Not balanced or not checked.
Compounds:
- Crinine (MNXM11202; chebi:31437), C16H17NO3, charge 0, SMILES O[C@H]1C=C[C@@]23CCN(CC4=CC5=C(C=C42)OCO5)[C@@H]3C1
- (4aR,10bS)-Normaritidine (MNXM163935; keggC:C21635), C16H19NO3, charge 0, SMILES COC1=CC2=C(C=C1O)CN1CC[C@]23C=C[C@H](O)C[C@@H]13

The same reaction in each source database:
- KEGG R08439: (4aR,10bS)-Normaritidine <=> Crinine
